Organism: Escherichia coli K-12 MG1655
Location: Cell inner membrane; Multi-pass membrane protein
General function: Inorganic ion transport and metabolism
Specific function: Multidrug transporter that expels positively charged hydrophobic drugs across the inner membrane of E.coli., thereby conferring resistance to a wide range of toxic compounds. The drug efflux is coupled to an influx of protons. Is involved in the resistance of E.coli cells to methyl viologen, ethidium bromide and acriflavine. Is also able to transport tetraphenylphosphonium (TPP(+)) and benzalkonium

Gene Ontology
Component: cell part; integral to membrane; intrinsic to membrane; membrane part

References
PMID 9278503, PMID 17185584, PMID 15919996, PMID 14755055, PMID 15882076, PMID 17005200, PMID 12590142, PMID 16738553, PMID 14970332, PMID 1320256, PMID 15044024, PMID 16373573, PMID 1936950, PMID 15371426, PMID 16672221, PMID 11443233, PMID 9050242, PMID 9688273, PMID 16049002, PMID 17003034, PMID 14633977, PMID 15111102, PMID 7896833, PMID 10681497

Protein: Multidrug transporter emrE (emrE, b0543, UniProt P23895); also called Efflux-multidrug resistance protein emrE, Ethidium resistance protein, Methyl viologen resistance protein C